MNXR112362: acetyl-CoA:phosphinopyruvate C-acetyltransferase (thioester-hydrolysing, carboxymethyl forming)

Reaction: acetyl-CoA + 3-(hydrohydroxyphosphoryl)pyruvate + H2O = H(+) + phosphinomethylmalate + CoA
Mass and charge balanced.
EC numbers: 2.3.3.18 (2-phosphinomethylmalate synthase)

The same reaction in each source database:
- KEGG R08870 (acetyl-CoA:phosphinopyruvate C-acetyltransferase (thioester-hydrolysing, carboxymethyl forming)): 3-(Hydrohydroxyphosphoryl)pyruvate + Acetyl-CoA + H2O <=> 2-Phosphinomethylmalate + CoA
- MetaCyc RXN-10829: 3-(hydroxyphosphinoyl)pyruvate + acetyl-CoA + H2O => H+ + 2-(phosphonoylmethyl)malate + coenzyme A
- Rhea 26068: 3-(hydrohydroxyphosphoryl)pyruvate + acetyl-CoA + H2O = phosphinomethylmalate + CoA + H(+)
- ModelSEED rxn13965 (acetyl-CoA:phosphinopyruvate C-acetyltransferase (thioester-hydrolysing, carboxymethyl forming); R08870; acetyl-CoA:phosphinopyruvate C-acetyltransferase(thioester-hydrolysing, carboxymethyl forming)): H2O + Acetyl-CoA + (Hydroxyphosphinyl)pyruvate = CoA + H+ + 2-Phosphinomethylmalate
